Pathway: AMP biosynthesis via de novo pathway
Organism: Saccharomyces cerevisiae (strain ATCC 204508 / S288c) (Baker's yeast)

Class: Purine metabolism

Sub-pathway: AMP from IMP
Step 1 of 2: Adenylosuccinate synthetase, gene ADE12 (YNL220W), UniProt P80210, EC 6.3.4.4
  IMP + L-aspartate + GTP = N(6)-(1,2-dicarboxyethyl)-AMP + GDP + phosphate + 2 H(+) [RHEA:15753]
  Cofactors: Mg(2+)
  Regulation: Inhibited by GMP. Inhibited by chloride. Inhibited in a highly specific manner by the binding of a 44-base DNA oligonucleotide carrying the ARS core consensus sequence.
  Location: Cytoplasm
  Function: Plays an important role in the de novo pathway and in the salvage pathway of purine nucleotide biosynthesis. Catalyzes the first committed step in the biosynthesis of AMP from IMP.
  Evidence for the pathway: by sequence model
Step 2 of 2: Adenylosuccinate lyase, gene ADE13 (YLR359W), UniProt Q05911, EC 4.3.2.2
  N(6)-(1,2-dicarboxyethyl)-AMP = fumarate + AMP [RHEA:16853]
  (2S)-2-[5-amino-1-(5-phospho-beta-D-ribosyl)imidazole-4-carboxamido]succinate = 5-amino-1-(5-phospho-beta-D-ribosyl)imidazole-4-carboxamide + fumarate [RHEA:23920]
